Pathway: UMP biosynthesis via de novo pathway
Organism: Wolbachia pipientis subsp. Culex pipiens (strain wPip)

Class: Pyrimidine metabolism

Sub-pathway: (S)-dihydroorotate from bicarbonate
Step 2 of 3: Aspartate carbamoyltransferase catalytic subunit, gene pyrB (WP0676), UniProt B3CLL6, EC 2.1.3.2
  carbamoyl phosphate + L-aspartate = N-carbamoyl-L-aspartate + phosphate + H(+) [RHEA:20013]
  Function: Catalyzes the condensation of carbamoyl phosphate and aspartate to form carbamoyl aspartate and inorganic phosphate, the committed step in the de novo pyrimidine nucleotide biosynthesis pathway.
  Evidence for the pathway: by sequence model

Sub-pathway: UMP from orotate
Step 2 of 2: Orotidine 5'-phosphate decarboxylase, gene pyrF (WP0101), UniProt B3CN77, EC 4.1.1.23
  orotidine 5'-phosphate + H(+) = UMP + CO2 [RHEA:11596]
  Function: Catalyzes the decarboxylation of orotidine 5'-monophosphate (OMP) to uridine 5'-monophosphate (UMP).
  Evidence for the pathway: by sequence model
